host glycan degradation locus of Xanthomonas campestris pv. campestris (PUL0211)

Experimentally studied polysaccharide utilization locus (dbCAN-PUL).
Substrate: host glycan
Direction: degradation
Organism: Xanthomonas campestris pv. campestris
Genome: AE008922.1, 3414366-3434455
Loci: XCC2887-XCC2895
Evidence: enzyme activity assay, gene deletion mutant and growth assay, thin layer chromatography
PMID: 25586188+25205095
CAZyme families: GH125,GH18,GH2,GH20,GH29,GH3,GH35,GH92
Paper: The N-Glycan cluster from Xanthomonas campestris pv. campestris: a toolbox for sequential plant N-glycan processing. 25586188, J Biol Chem. 2015 Mar 6;290(10):6022-36. doi: 10.1074/jbc.M114.624593. Epub 2015 Jan 13.

N-Glycans are widely distributed in living organisms but represent only a small fraction of the carbohydrates found in plants. This probably explains why they have not previously been considered as substrates exploited by phytopathogenic bacteria during plant infection. Xanthomonas campestris pv. campestris, the causal agent of black rot disease of Brassica plants, possesses a specific system for GlcNAc utilization expressed during host plant infection. This system encompasses a cluster of eight genes (nixE to nixL) encoding glycoside hydrolases (GHs). In this paper, we have characterized the enzymatic activities of these GHs and demonstrated their involvement in sequential degradation of a plant N-glycan using a N-glycopeptide containing two GlcNAcs, three mannoses, one fucose, and one xylose (N2M3FX) as a substrate. The removal of the alpha-1,3-mannose by the alpha-mannosidase NixK (GH92) is a prerequisite for the subsequent action of the beta-xylosidase NixI (GH3), which is involved in the cleavage of the beta-1,2-xylose, followed by the alpha-mannosidase NixJ (GH125), which removes the alpha-1,6-mannose. These data, combined to the subcellular localization of the enzymes, allowed us to propose a model of N-glycopeptide processing by X. campestris pv. campestris. This study constitutes the first evidence suggesting N-glycan degradation by a plant pathogen, a feature shared with human pathogenic bacteria. Plant N-glycans should therefore be included in the repertoire of molecules putatively metabolized by phytopathogenic bacteria during their life cycle.

Genes in order:

XCC2887 (iroN), 1-2742 (+): transporter, TC 1.B.14.12.2
XCC2888 (fucA1), 2945-4630 (+): CAZyme, GH29
XCC2889, 4645-5706 (+): CAZyme, GH18
XCC2890 (nahA), 5886-9158 (+): CAZyme, GH20
XCC2891, 8335-11016 (+): CAZyme, GH2
XCC2892, 11278-13944 (+): CAZyme, GH3
XCC2893, 14032-15549 (+): CAZyme, GH125
XCC2894, 15686-18031 (+): CAZyme, GH92
XCC2895 (bga), 18249-20090 (+): CAZyme, GH35